a holo acp domain within [CurJ pks] (cpd48692) in ModelSEED biochemistry

formula C14H26N3O8PR2S, charge 0; SMILES *[NH2+][C@@H](COP(=O)([O-])OCC(C)(C)[C@@H](O)C(=O)NCCC(=O)NCCS)C(*)=O

MetaCyc CurJ-ACP-Domain

Formed in:
- 2 NADPH + 3 H+ + Malonyl-CoA + curacin intermediate-[CurJ pks] + a holo acp domain within [CurK pks] <=> H2O + 2 NADP + CoA + CO2 + curacin intermediate-[CurK pks] + a holo acp domain within [CurJ pks] (rxn57528)
Consumed in:
- NADPH + S-Adenosyl-L-methionine + H+ + Malonyl-CoA + curacin intermediate-[CurI pks] + a holo acp domain within [CurJ pks] <=> 2 H2O + NADP + CoA + CO2 + S-Adenosyl-homocysteine + curacin intermediate-[CurJ pks] + a holo acp domain within [CurI pks] (rxn58142)